Organism: Homo sapiens

Receptors in cell-cell communication lists:
CD4 (T-cell surface glycoprotein CD4): listed by CellChatDB (via LIANA), CellChatDB v2, LIANA consensus, NicheNet v2, OmniPath ligrecextra; MHC-II signalling; cell-cell contact; KEGG: hsa04514; stimulation
LAG3 (Lymphocyte activation gene 3 protein): listed by ICELLNET (via LIANA), ICELLNET v2, LIANA consensus, NicheNet v2; Checkpoint: Lag3; PMID 26927206, 22437870

Ligand: HLA-DRB5
Protein name: HLA class II histocompatibility antigen, DR beta 5 chain